Caption: Schematic of the HaloCHIP process. The HaloCHIP process is initiated by cloning a desired DNA binding protein-of-interest, i.e. a transcription factor (TF) into a HaloTag (HT) fusion mammalian expression vector. For the experimental HaloCHIP sample, the HaloTag fusion protein is expressed in the desired cell line and then crosslinked to DNA in vivo with formaldehyde. Treated cells are lysed, sonicated to shear the chromatin, and incubated with HaloLink resin, which directly and covalently captures all crosslinked HaloTag-fusion complexes. The resin is stringently washed to remove non-specific proteins and DNA, and captured regions of DNA are released by reversal of the crosslinks. The resultant DNA can be further purified for downstream analysis. Two possible controls, which provide an estimate of background DNA capture, are recommended for the HaloCHIP process. The first, referred to in the text as the untransfected control, involves the use of untransfected cells which are processed in parallel with the HaloCHIP experimental sample. The second, referred to as the blocking ligand control, is generated by splitting the cell lysate equally into separate tubes prior to incubation with the HaloLink resin and incubating the control sample only with a fluorescent HaloCHIP blocking ligand, preventing interaction of the HaloTag complexes with the HaloLink resin during the subsequent incubation step.
Paper: A functional analysis of the CREB signaling pathway using HaloCHIP-chip and high throughput reporter assays. Danette D Hartzell, et al. BMC Genomics. 2009;10:497-497. PMC2774331, F1
Pathway figure: Schematic of the HaloCHIP process
